Translation factors
Mus musculus pathway, WikiPathways WP307
Classified as: translation pathway

Proteins involved in the 40S and 60S subunits in the initiation, and in the elongation and termination of the translation processes.

Interactions (the order is not curated; it follows the arrows of the diagram):
1. (Eif2b5, Eif2b2, Eif2b4, Eif2b3, Eif2b1) -> (Eif2s3x, Eif2s1, Eif2s3y, Eif2s2)
2. Eef2k -> Eef2
3. (Prkr (Eif2ak2), Eif2ak3, Eif2ak1) -| (Eif2s3x, Eif2s1, Eif2s3y, Eif2s2)
4. Itgb4bp (Eif6) -| Recruitment of 60S subunit and first peptide bond
5. (Eif4ebp2, Eif4ebp1, Eif4ebp3) -| Eif4e

Also drawn, without a connecting line: (Eif5, Eif5a); (Wbscr1 (Eif4h), Eif4a1, Eif4a2, Eif4b); Elongation (Eef1a2, Eef1b2, Eef1d, Eef1a1, Eef1g); (Eif4g2, Eif4g1, Eif4g3); Termination (eRF3, Etf1); Eif3s1 (Eif3j1); Eif3s2 (Eif3i); Eif3s3 (Eif3h); Eif3s4 (Eif3g); Eif3s5 (Eif3f); Eif3s6 (Eif3e); Eif3s7 (Eif3d); Eif3s8 (Eif3c); Eif3s9 (Eif3b); Eif3s10 (Eif3a); Eif1a; IF2; Sui1-rs1 (Eif1); Pabpc1; Pabpc2; Paip1

Genes and proteins (50): Eif4h, If2, Eef1a2, Eif4g2, Eif2b5, Eif2b2, Eif2s3x, Eif2ak2, Eef2, Eif5, Eef1b2, Eif1, Eif3h, Eif3e, Eef2k, Eif6, Eif2b4, Etf1, Eif4a1, Eif4a2, Eif4ebp2, Pabpc1, Eif3a, Eef1d, Eif1a, Eif4b, Eif4ebp1, Eif4g1, Eif3j1, Eif2s1, Eif3f, Eif2s3y, Eif5a, Eif3g, Eif2b3, Eif4e, Eif2b1, Eif3i, Eif3c, Paip1, Eif4g3, Eef1a1, Pabpc2, Eif3d, Eif4ebp3, Eif2ak3, Eef1g, Eif2ak1, Eif2s2, Eif3b

Diagram labels: Initiation; Binds aminoacyl-tRNA; Translocation; Guanine Nucleotide Exchange; 60S Subunit; 40S Subunit; Recruitment of 43S; Pre-initiation Complex; scanning; Cap Binding Complex; AAAAAAAAAAAAAAA
Notes on components:
- Eif2s3y: sp acc# Q9Z0N2